Immunogenic cell death modalities under radiotherapy
Radiotherapy elicits immunogenic cell death and metabolic shifts in the tumor microenvironment: implications for immunotherapy. Zi-Shan Hang, et al. Int J Med Sci. 2025;22(13). PMC12320787, F3

Mechanisms of immunogenic cell death modalities under radiotherapy. The types of pyroptosis induced by radiotherapy include the inflammasome-caspase 1-GSDMD pathway and the caspase 3-GSDME pathway. Necroptosis elicited by radiotherapy mainly relies on a ZBP1-mediated pathway. Ferroptosis, which involves the executive and suppressive systems, is driven by lipid peroxidation, which can be facilitated by radiotherapy and the consequential increase in ROS. ACSL4 and GPX4 are known targets of radiotherapy. DAMPs, damage-associated molecular patterns; ROS, reactive oxygen species; AIM2, absent in melanoma 2; NLRP3, NOD-, LRR- and pyrin domain-containing protein 3; ZBP1, Z-DNA-binding protein 1; RIPK1, receptor-interacting protein kinase 1; RIPK3, receptor-interacting protein kinase 3; MLKL, mixed lineage kinase domain-like protein; TfR1, transferrin receptor 1; STEAP, six-transmembrane epithelial antigen of prostate; PUFA-PL, polyunsaturated fatty acid-containing phospholipid; ACSL4, acyl-CoA synthetase long chain family member 4; LPCAT3, lysophosphatidylcholine acyltransferase 3; GPX4, glutathione peroxidase 4; GSH, glutathione; GSSG, oxidized glutathione

Candidate Homo sapiens genes, from OCR of the figure and alias matching: ZBP1, NLRP3, AIM2, ACSL4, RIPK1, LPCAT3, RIPK3, GPX4, MLKL, GSDMD, GSDME
